Complement C2 with Mg++ (Complement C2, C2, UniProt P06681)

Organism: Homo sapiens
Cofactors: Magnesium
EC: 3.4.21.43

Function
Component C2 which is part of the classical pathway of the complement system is cleaved by activated factor C1 into two fragments: C2b and C2a. C2a, a serine protease, then combines with complement factor C4b to generate the C3 or C5 convertase.

Reactions it takes part in
Complement C2 with Mg++ => Complement C2-A + Complement C2-B

Regulation
MBL2,MASP1,MASP2 complex activates (+) Complement C2 with Mg++
[Complement C1q:C1r,C1s Complex] activates (+) Complement C2 with Mg++